Nicotine
Macaca mulatta, Comparative Toxicogenomics Database, MeSH D009538

Nicotine results in increased expression of mRNA:
- LYNX1 (PMID 15778850)

Nicotine results in increased expression of protein:
- LYNX1 (PMID 15778850)
